EC 1.1.1.255: mannitol dehydrogenase (BRENDA)
Synonyms: mannitol 1-dehydrogenase, mannitol 1-oxidoreductase, mannitol:mannose 1-oxidoreductase, MTD, NAD-dependent mannitol dehydrogenase
KEGG pathways: Galactose metabolism; Pentose and glucuronate interconversions
MetaCyc pathways: mannitol degradation II

Stoop, J.M.H.; Chilton, W.S.; Pharr, D.M. Substrate stereospecificity of the NAD-dependent mannitol dehydrogenase from celery (1996), Phytochemistry, 43, 1145-1150.
Organisms: Apium graveolens
Protein: celery
Natural substrates and products: D-arabinitol + NAD+ <=> D-lyxose + NADH + H+; D-iditol + NAD+ <=> D-idose + NADH; D-mannitol + NAD+ <=> D-mannose + NADH + H+ (highest activity, aldoses having 2S chirality are not reducible, with the exception of D-idose, marked preference for aldopentose and aldohexose, same stereospecificity in either direction with the same absolute configuration at C-2); D-talose + NADH => D-altritol + NAD+; D-threitol + NAD+ <=> D-threose + NADH (25% activity); i-erythreitol + NAD+ -> ? + NADH (16% activity); i-ribitol + NAD+ <=> L-ribose + NADH; L-arabinitol + NAD+ <=> L-arabinose + NADH; L-iditol + NAD+ <=> L-idose + NADH (less than 10% activity)
Substrates and products: D-glucitol + NAD+ <=> D-gulose + NADH (not oxidized by higher plants); i-galactitol + NAD+ <=> L-galactose + NADH (not oxidized by higher plants)
Cofactors: NAD+
Inhibitors (-): D-mannose (competitive inhibition, Ki: 200 mM); D-threose (competitive inhibition, Ki: 18 mM)
Specific activity: 1.32 µmol/min/mg (D-mannitol)
Source tissue: cell culture; culture condition:mannitol-grown cell
Subunits: monomer (1 * 40000, SDS-PAGE)
Molecular weight: 40000 Da (1 * 40000, SDS-PAGE)
Storage: -80°C, stable for several months
Names used: MTD

Stoop, J.M.H.; Williamson, J.D.; Conkling, M.A.; Pharr, D.M. Purification of NAD-dependent mannitol dehydrogenase from celery suspension culture (1995), Plant Physiol., 108, 1219-1225.
Organisms: Apium graveolens
Protein: celery
Natural substrates and products: D-mannitol + NAD+ <=> D-mannose + NADH + H+
Cofactors: NAD+
Specific activity: 6.08 µmol/min/mg
Source tissue: cell culture; culture condition:mannitol-grown cell
Molecular weight: 43000 Da (gel filtration)
Purification: to homogeneity, affinity chromatography
Names used: MTD

Williamson, J.D.; Stoop, J.M.H.; Massel, M.O.; Conkling, M.A.; Pharr, D.M. Sequence analysis of a mannitol dehydrogenase cDNA from plants reveals a function for the pathogenesis-related protein ELI3 (1995), Proc. Natl. Acad. Sci. USA, 92, 7148-7152.
Organisms: Apium graveolens
Protein: celery
Natural substrates and products: D-mannitol + NAD+ <=> D-mannose + NADH + H+ (mannitol pool size is important for regulating salt tolerance)
Cofactors: NAD+
Source tissue: cell culture; culture condition:mannitol-grown cell (highest activity for cells grown in mannitol)

Stoop, J.M.H.; Pharr, D.M. Effect of different carbon sources on relative growth rate, internal carbohydrates, and mannitol 1-oxidoreductase activity in celery suspension culture (1993), Plant Physiol., 103, 1001-1008.
Organisms: Apium graveolens
Protein: celery
Natural substrates and products: D-mannitol + NAD+ <=> D-mannose + NADH + H+
Source tissue: cell culture; culture condition:mannitol-grown cell (2-3fold higher enzyme activity in mannitol-grown cells)

Stoop, J.M.H.; Pharr, D.M. Partial purification and characterization of mannitol:mannose 1-oxidoreductase from celeriac (Apium graveolens var. rapaceum) roots (1992), Arch. Biochem. Biophys., 298, 612-619.
Organisms: Apium graveolens
Protein: celery
Natural substrates and products: D-mannitol + NAD+ <=> D-mannose + NADH + H+
Substrates and products: D-glucitol + NAD+ <=> D-gulose + NADH (low activity); galactitol + NAD+ <=> galactose + NADH (low activity)
Cofactors: NAD+
Inhibitors (-): ADP (weak inhibition at 1 mM); NADH (strong inhibition at 0.1 mM)
KM: 0.26 mM for NAD+; 72 mM for D-mannitol
Specific activity: 0.51 µmol/min/mg
Source tissue: root
pH range: 7.5-9 (not greatly affected between)
Storage: -80°C, stable for several months
Purification: partial
Names used: mannitol:mannose 1-oxidoreductase

Stoop, J.M.H.; Williamson, J.D.; Conkling, M.A.; MacKay, J.J.; Pharr, D.M. Characterization of NAD-dependent mannitol dehydrogenase from celery as affected by ions, chelators, reducing agents and metabolites (1998), Plant Sci., 131, 43-51.
Organisms: Apium graveolens
Protein: L. var. dulce Mill. Pers.; celery
Substrates and products: D-mannitol + NAD+ <=> D-mannose + NADH + H+; no cinnamyl alcohol dehydrogenase activity
Cofactors: NAD+
Inhibitors (-): 1,10-phenanthroline (dose dependent decrease in enzyme activity); 1,4-dithioerythritol (1.09 mM, 50% inhibition, partially reversed by diamide); 1,4-dithiothreitol (0.57 mM, 50% inhibition, reversed by diamide); 2-mercaptoethanol (30 mM, 50% inhibition, partially reversed by diamide); ADP (Ki: 0.24 mM at pH 7.0); AMP (Ki: 0.50-0.80 mM at pH 9.5, Ki = 0.64 mM at pH 7.0); ATP (Ki: 1.10 mM at pH 7.0); EDTA and EGTA did not affect enzyme activity
KM: 0.00127 mM for NADH; 0.14 mM for NAD+ (at pH 9.5); 0.23 mM for NAD+ (at pH 7.0); 64 mM for D-mannitol (at pH 9.5); 400 mM for D-mannitol (at pH 7.0); 745 mM for D-mannose
Specific activity: 1.9 µmol/min/mg (at pH 9.5); 2.2 µmol/min/mg (at pH 7.0)
pH range: 6.5 (D-mannose reduction); 9.5 (D-mannitol oxidation)
Names used: MTD

Yamamoto, Y.T.; Zamski, E.; Williamson, J.D.; Conkling, M.A.; Pharr, D.M. Subcellular localization of celery mannitol dehydrogenase. A cytosolic metabolic enzyme in nuclei (1997), Plant Physiol., 115, 1397-1403.
Organisms: Apium graveolens
Protein: L. var. dulce Mill. Pers. cv Florida 638; celery
Localisation: cytosol; nucleus
Source tissue: leaf (young leaf); petiole; phloem; root (meristematic cell); root (cap cell)
Molecular weight: 40000 Da (PAGE and immunoblot analysis)

Prata, R.T.N.; Williamson, J.D.; Conkling, M.A.; Pharr, D.M. Sugar repression of mannitol dehydrogenase activity in celery cells (1997), Plant Physiol., 114, 307-314.
Organisms: Apium graveolens
Protein: celery
Source tissue: cell culture (enzyme activity is repressed in cells grown in various amendments of hexoses, sugar repression appears to be mediated by hexokinases); culture condition:mannitol-grown cell

Jennings, D.B.; Ehrenshaft, M.; Pharr, D.M.; Williamson, J.D. Roles for mannitol and mannitol dehydrogenase in active oxygen-mediated plant defense (1998), Proc. Natl. Acad. Sci. USA, 95, 15129-15133.
Organisms: Nicotiana tabacum
Protein: tobacco
Source tissue: cell culture (pathogen-induced endogenous enzyme); culture condition:mannitol-grown cell; leaf (pathogen-induced endogenous enzyme)

Jennings, D.B.; Daub, M.E.; Pharr, D.M.; Williamson, J.D. Constitutive expression of a celery mannitol dehydrogenase in tobacco enhances resistance to the mannitol-secreting fungal pathogen Alternaria alternata (2002), Plant J., 32, 41-49.
Organisms: Apium graveolens Dulce Group
Protein: expression in Nicotiana tabacum
Application: biotechnology (constitutive expression of enzyme in Nicotiana tabacum confers significantly enhanced resistance to Alternaria alternata, but not to Cercospora nicotianae)

Mustorp, S.; Engdahl-Axelsson, C.; Svensson, U.; Holck, A. Detection of celery (Apium graveolens), mustard (Sinapis alba, Brassica juncea, Brassica nigra) and sesame (Sesamum indicum) in food by real-time PCR (2008), Eur. Food Res. Technol., 226, 771-778.
Organisms: Apium graveolens
Protein: MTD (Q38707) (gene APIg1)
Cloning: gene APIg1, DNA and amino acid sequence determination, analysis, and comparison, development of a quantitative PCR-based DNA detection method for use in food samples, overview
Application: diagnostics (the enzyme is a major food allergen and its occurance in food, e.g. in celery sticks, celeriac, celery powder, or celery seeds, is required to be labeled, development of a quantitative PCR-based DNA detection method for use in food samples, overview)

Cheng, F.Y.; Zamski, E.; Guo, W.W.; Pharr, D.M.; Williamson, J.D. Salicylic acid stimulates secretion of the normally symplastic enzyme mannitol dehydrogenase: a possible defense against mannitol-secreting fungal pathogens (2009), Planta, 230, 1093-1103.
Organisms: Apium graveolens
Protein: MTD (Q38707)
Substrates and products: D-mannitol + NAD+ -> D-mannose + NADH + H+
Cofactors: NAD+
Activators (+): MTD is secreted into the apoplast after treatment with salicylic acid
Localisation: cytoplasm
Molecular weight: 35000 Da (SDS-PAGE)
Cloning: expressed in Nicotiana tabacum variant Burley 21
Names used: MTD

Williamson, J.; Desai, A.; Krasnyanski, S.; Ding, F.; Guo, W.; Nguyen, T.; Olson, H.; Dole, J.; Allen, G. Overexpression of mannitol dehydrogenase in zonal geranium confers increased resistance to the mannitol secreting fungal pathogen Botrytis cinerea (2013), Plant Cell Tissue Organ Cult., 115, 367-375.
Organisms: Apium graveolens
Protein: MTD (Q38707)
Natural substrates and products: D-mannitol + NAD+ -> D-mannose + NADH + H+
Cofactors: NAD+
Function: physiological function (overexpression of MtD in zonal geranium (Pelargonium x hortorum) provides increased resistance to Botrytis cinerea. Botrytis secretes mannitol in cultures containing plant extract to suppress the plant's ROS signaling pathway)
Source tissue: mycelium
Cloning: expressed in zonal geranium (Pelargonium x hortorum)
Names used: MTD